# Cd74-Cd44 receptor complex

Organism: Mus musculus
Source: CORUM
Purification: coimmunoprecipitation
Reference: PMID 18056708

Cd74 forms a complex with Cd44 on the B cell surface, and the Macrophage migration inhibitory factor (MIF) protein can serve as a ligand for the Cd74-Cd44 receptor complex. This complex is essential for the MIF-induced signaling cascade that results in B cell survival.

Subunits (2):
- Cd74 (CD74 antigen (invariant polypeptide of major histocompatibility complex, class II antigen-associated)): H-2 class II histocompatibility antigen gamma chain 
- Cd44 (CD44 antigen): CD44 antigen

Functions: signal transduction; cellular process
